Automatic matches of the figure's words to Homo sapiens gene names (unchecked): IFNAR1, IFNAR2, JAK2, JAK1, CGAS, STAT2, STAT1, IRF9, IRF7, IRF1, TRAF3, UCHL1, TANK, IRF3

Caption: HPV E6 and E7 interacts with core components of the interferon pathway. (A) HPV inhibits type I IFN receptor signaling by HPV E6 and E7 interactions with TYK2 and IRF9, respectively. (B) HPV inhibits signaling by the DNA sensor cGAS via high-risk HPV E6 and E7 interactions with IRF3 and STING, respectively. (C) HPV inhibits type II IFN receptor signaling by high-risk E7 interaction with IRF1. (D) The HPV oncoproteins E6 and/or E7 suppress IRF3 activation by inhibiting K63 ubiquitination of TRAF3 through downregulation of UCHL1. (E) Interaction between high-risk HPV E6 and E6AP facilitates poly-ubiquitination and degradation of pro-IL-1β. P, phosphorylation; GAS, gamma interferon activation site; Ub, ubiquitination.
Paper: Evasion of Host Immune Defenses by Human Papillomavirus. Joseph A. Westrich, et al. Virus Res. ;231:21-33. PMC5325784, Fig. 2
Pathway figure: HPV E6 and E7 interacts with core components of the interferon pathway
